chrysene
Rattus norvegicus, Comparative Toxicogenomics Database, MeSH C031180

Chrysene results in increased activity of protein:
- Ahr (PMID 25500124)
- Ar (PMID 10771140)
- Cyp1a1 (PMID 10190573)
- Nqo1 (PMID 16906435)

Chrysene results in increased expression of mRNA:
- Cyp1a1, Cyp1b1 (PMID 17961608)

Chrysene analog results in increased activity of protein:
- Ahr (PMID 25500124)

Chrysene binds to protein:
- Ahr (PMID 3024361)

Interactions in context:
- chrysene binds to and results in increased activity of AHR protein (PMID 11525907)
- [chrysene co-treated with benz(a)anthracene co-treated with benzo(b)fluoranthene] promotes the reaction [Benzo(a)pyrene results in increased expression of CYP1A1 mRNA] (PMID 37189300)
- [chrysene co-treated with benz(a)anthracene] promotes the reaction [Benzo(a)pyrene results in increased expression of CYP1A1 mRNA] (PMID 37189300)
- [chrysene co-treated with Benzo(a)pyrene co-treated with benz(a)anthracene co-treated with benzo(b)fluoranthene] results in increased expression of CYP1A1 mRNA (PMID 37189300)
- [chrysene co-treated with Benzo(a)pyrene co-treated with benz(a)anthracene] results in increased expression of CYP1A1 mRNA (PMID 37189300)
- [chrysene co-treated with Benzo(a)pyrene] results in increased expression of CYP1A1 mRNA (PMID 37189300)
- chrysene inhibits the reaction [Benzo(a)pyrene results in increased expression of CYP1A1 mRNA] (PMID 15315710)
- [chrysene co-treated with Benzo(a)pyrene co-treated with benz(a)anthracene co-treated with benzo(b)fluoranthene] results in increased expression of CYP1A2 mRNA (PMID 37189300)
- [chrysene co-treated with Benzo(a)pyrene co-treated with benz(a)anthracene] results in increased expression of CYP1A2 mRNA (PMID 37189300)
- [chrysene co-treated with Benzo(a)pyrene] results in increased expression of CYP1A2 mRNA (PMID 37189300)
- [benz(a)anthracene co-treated with benzo(b)fluoranthene] promotes the reaction [chrysene promotes the reaction [Benzo(a)pyrene results in increased expression of CYP1B1 mRNA]] (PMID 37189300)
- [chrysene co-treated with benz(a)anthracene co-treated with benzo(b)fluoranthene] promotes the reaction [Benzo(a)pyrene results in increased expression of CYP1B1 mRNA] (PMID 37189300)
- [chrysene co-treated with benz(a)anthracene] promotes the reaction [Benzo(a)pyrene results in increased expression of CYP1B1 mRNA] (PMID 37189300)
- [chrysene co-treated with Benzo(a)pyrene co-treated with benz(a)anthracene co-treated with benzo(b)fluoranthene] results in increased expression of CYP1B1 mRNA (PMID 37189300)
- [chrysene co-treated with Benzo(a)pyrene co-treated with benz(a)anthracene] results in increased expression of CYP1B1 mRNA (PMID 37189300)
- [chrysene co-treated with Benzo(a)pyrene] results in increased expression of CYP1B1 mRNA (PMID 37189300)
- chrysene inhibits the reaction [Benzo(a)pyrene results in increased expression of CYP1B1 mRNA] (PMID 15315710)
- chrysene promotes the reaction [Benzo(a)pyrene results in increased expression of CYP1B1 mRNA] (PMID 37189300)
